Oxoglutaric acid
Organism: Mus musculus

Receptors in cell-cell communication lists:
Oxgr1 (2-oxoglutarate receptor 1): listed by MEBOCOST; metabolite receptor